inulin degradation locus of Lactiplantibacillus plantarum QS7T (PUL0678)
============================================================

Experimentally studied polysaccharide utilization locus (dbCAN-PUL).
Substrate: inulin
Direction: degradation
Organism: Lactiplantibacillus plantarum QS7T
Genome: JAHNZS010000006.1, 75338-83140
Loci: KRR22_04155-KRR22_04175
Evidence: RNA-seq, thin layer chromatography, growth assay
PMID: 34980384
CAZyme families: GH32,GH36

Genes in order:

KRR22_04155, 1-981 (-): transcription factor, LacI,DBD-SUPERFAMILY + 0036955
KRR22_04160, 962-2467 (-): CAZyme, GH32
KRR22_04165, 2723-4678 (+): transporter, TC 4.A.1.2.12
KRR22_04170, 4698-6857 (+): CAZyme, GH36
KRR22_04175, 6937-7803 (+): ROK family protein